MNXR165947: lactosylceramide alpha-2,3-sialyltransferase

Reaction: CMP + a ganglioside GM3 (d18:1(4E)) = CMP-N-acetyl-beta-neuraminate + a beta-D-Gal-(1->4)-beta-D-Glc-(1<->1)-Cer(d18:1(4E))
Not balanced or not checked.
EC numbers: 2.4.3.9 (lactosylceramide alpha-2,3-sialyltransferase)

The same reaction in each source database:
- Rhea 18417: a beta-D-Gal-(1->4)-beta-D-Glc-(1<->1)-Cer(d18:1(4E)) + CMP-N-acetyl-beta-neuraminate = a ganglioside GM3 (d18:1(4E)) + CMP + H(+)
